# BMAL1 (basic helix-loop-helix ARNT like 1)

Organism: Homo sapiens
Source: OmniPath curated transcription factor targets

Targets, with the resources that list them (8):
- PPARA (peroxisome proliferator activated receptor alpha): CollecTRI, ExTRI, GEREDB, SIGNOR; PMID 15828232, 16556735
- PER1 (period circadian regulator 1): CollecTRI, DoRothEA, ExTRI, GEREDB, KEGG, NTNU.Curated, SIGNOR, TFe, TRRUST; PMID 10848603, 11441147, 12032351, 12397359, 15147242, 17660446, 17994337, 19341811 and 9 more
- CRY2 (cryptochrome circadian regulator 2): CollecTRI, DoRothEA, ExTRI, KEGG, SIGNOR, TRRUST; PMID 11798163, 14645221, 16628007, 17660446, 20852621, 22750052
- PER3 (period circadian regulator 3): ARACNe-GTEx, CollecTRI, DoRothEA, ExTRI, GEREDB, KEGG, SIGNOR, TRRUST; PMID 20215567, 20576619, 20852621, 22750052
- PER2 (period circadian regulator 2): ARACNe-GTEx, CollecTRI, DoRothEA, ExTRI, GEREDB, KEGG, SIGNOR, TFe, TRRUST; PMID 11441147, 11798163, 17660446, 19168071, 20215567, 20576619, 20852621, 21960634 and 5 more
- BHLHE40 (basic helix-loop-helix family member e40): CollecTRI, DoRothEA, GEREDB, KEGG, Pavlidis2021, ReMap, TRRUST; PMID 14672706, 16267380, 19032342
- CRY1 (cryptochrome circadian regulator 1): ARACNe-GTEx, CollecTRI, DoRothEA, ExTRI, KEGG, NTNU.Curated, SIGNOR, TFe, TRRUST; PMID 11441147, 11798163, 14581485, 16628007, 17660446, 18433872, 18728219, 19605937 and 5 more
- VWF (von Willebrand factor): CollecTRI, ExTRI, GEREDB, SIGNOR; PMID 20658528
